EC 1.14.11.B22: ergot alkaloid dioxygenase (BRENDA)
Reaction: an ergot alkaloid + 2-oxoglutarate + O2 = a hydroxylated ergot alkaloid + succinate + CO2 + H2O
Class: Oxidoreductases > Acting on paired donors, with incorporation or reduction of molecular oxygen > With 2-oxoglutarate as one donor, and incorporation of one atom of oxygen into each donor
Synonyms: EasH

Protein in Aspergillus japonicus: A0A1L1QK38 (bimodal dioxygenase that catalyzes both the formation of cyclopropyl ring and the asymmetric hydroxylation ergot alkaloids) [An 2022]
Substrates and products in Aspergillus japonicus: 9,10-dihydrolysergol + 2-oxoglutarate + O2 -> 8beta-(hydroxymethyl)-6-methylergolin-4-ol + succinate + CO2 + H2O [An 2022]; elymoclavine + 2-oxoglutarate + O2 -> 8-(hydroxymethyl)-6-methyl-8,9-didehydroergolin-4-ol + succinate + CO2 + H2O [An 2022]; festuclavine + 2-oxoglutarate + O2 -> 6,8beta-dimethylergolin-4-ol + succinate + CO2 + H2O (asymmetric hydroxylation at the C-4 position of ergot alkaloid festuclavine) [An 2022]
Metals and ions in Aspergillus japonicus: Iron [An 2022]
Function in Aspergillus japonicus: metabolism (EasH converts a six-membered enamine intermediate, generated by lavoenzyme EasA from chanocalvine-I aldehyde, to a cyclopropyl group-containing intermediate, which is reduced to cycloclavine by the nicotinamide adenine dinucleotide phosphate-dependent imine reductase EasG) [An 2022]; physiological function (EasH is a 2-oxoglutarate-dependent non-heme iron dioxygenase. EasH is a promiscuous and bimodal dioxygenase that catalyzes both the formation of cyclopropyl ring and the asymmetric hydroxylation ergot alkaloids) [An 2022]
Cloning in Aspergillus japonicus: expression in Escherichia coli, GST-tagged enzyme [An 2022]
Names used in Aspergillus japonicus: EasH (bimodal dioxygenase that catalyzes both the formation of cyclopropyl ring and the asymmetric hydroxylation ergot alkaloids) [An 2022]

References:
[An 2022] An, C.; Zhu, F.; Yao, Y.; Zhang, K.; Wang, W.; Zhang, J.; Wei, G.; Xia, Y.; Gao, Q.; Gao, S. Beyond the cyclopropyl ring formation fungal Aj_EasH catalyzes asymmetric hydroxylation of ergot alkaloids (2022), Appl. Microbiol. Biotechnol., 106, 2981-2991.